Danon disease
KEGG disease H00150
Also called: X-linked vacuolar cardiomyopathy and myopathy
Category: Inherited metabolic disorder, Lysosomal disease

Danon disease is an X-linked disorder caused by deficiency of lysosomal-associated membrane protein Lamp2 and resulting in cardiomyopathy, myopathy, and mental retardation. Originally Danon disease was classificatied as a variant of glycogen storage disease II (Pompe disease). However, at present, it is considered that Danon disease is not a glycogen storage disease because the disease is caused by the primary deficiency of a lysosomal membrane protein instead of a glycolytic enzyme and detailed pathological features are different from those of Pompe disease.

## Genes
* LAMP2 (lysosomal associated membrane protein 2)

## Pathways
* Lysosome (hsa04142)
* Autophagy - animal (hsa04140)

## Networks
* Autophagy (nt06532)

## Parent group
* Lysosomal storage disease

## Classification
* Human diseases in ICD-11 classification > 05 Endocrine, nutritional or metabolic diseases > Metabolic disorders > Inborn errors of metabolism > 5C51  Inborn errors of carbohydrate metabolism
* Pathway-based classification of diseases > Cellular processes > nt06532  Autophagy

## Cross-references
* ICD-11: 5C51.3
* MeSH: D052120
* OMIM: 300257

## References
* Nishino I. Autophagic vacuolar myopathy. Semin Pediatr Neurol 13:90-5 (2006) doi:10.1016/j.spen.2006.06.004
* Yang Z and Vatta M. Danon disease as a cause of autophagic vacuolar myopathy. Congenit Heart Dis 2:404-9 (2007) doi:10.1111/j.1747-0803.2007.00132.x
* Arad M et al. Glycogen storage diseases presenting as hypertrophic cardiomyopathy. N Engl J Med 352:362-72 (2005) doi:10.1056/NEJMoa033349
